A compound

Properties
Formula: C6H10O6
Exact mass: 178.0477
Mol weight: 178.14

Reactions
this compound <=> 2-Deoxy-5-keto-D-gluconic acid (R08503, EC 5.3.1.30)
3D-3,5/4-Trihydroxycyclohexane-1,2-dione + H2O <=> this compound (R08603, EC 3.7.1.22)

Pathways
Inositol phosphate metabolism (map00562)
Metabolic pathways (map01100)
Microbial metabolism in diverse environments (map01120)

This compound is 5-Deoxy-D-glucuronate.
KEGG compound C16737
Also called: 5-Deoxy-D-glucuronic acid; 5-Deoxy-D-xylo-hexuronic acid

Cross-references
PubChem: 96023261
NIKKAJI: J2.805.474B
